A compound

[Properties]
Formula: C7H16N4O2
Exact mass: 188.1273
Mol weight: 188.23

[Reactions]
this compound + 2 NADH + 2 H+ + 3 Oxygen <=> N(delta)-Hydroxy-N(omega)-methyl-N(omega)-nitroso-L-citrulline + 2 NAD+ + 3 H2O (R12921, EC 1.14.13.250)
this compound + NADH + H+ + Oxygen <=> N(delta)-Hydroxy-N(omega)-methyl-L-arginine + NAD+ + H2O (R12922, EC 1.14.13.250)
S-Adenosyl-L-methionine + L-Arginine <=> S-Adenosyl-L-homocysteine + this compound (R12929, EC 2.1.1.381)

The compound described above: N(omega)-Methyl-L-arginine
KEGG compound C03884
Also called: N(G)-Monomethyl-L-arginine

[Cross-references]
PubChem: 6617
PDB-CCD: NMM[PDBj]
NIKKAJI: J264.000G
